Jaiswal2017 - Cell cycle arrest (BioModels BIOMD0000000641)

Organism: Homo sapiens
Publication: PMID 28607002
Annotated as: GO:0007095, +PW:0001362

Jaiswal2017 - Cell cycle arrest
This model is described in the article:
ATM/Wip1 activities at chromatin control Plk1 re-activation to determine G2 checkpoint duration.
Jaiswal H, Benada J, Müllers E, Akopyan K, Burdova K, Koolmeister T, Helleday T, Medema RH, Macurek L, Lindqvist A.
EMBO J. 2017 Jul; 36(14): 2161-2176
Abstract:
After DNA damage, the cell cycle is arrested to avoid propagation of mutations. Arrest in G2 phase is initiated by ATM-/ATR-dependent signaling that inhibits mitosis-promoting kinases such as Plk1. At the same time, Plk1 can counteract ATR-dependent signaling and is required for eventual resumption of the cell cycle. However, what determines when Plk1 activity can resume remains unclear. Here, we use FRET-based reporters to show that a global spread of ATM activity on chromatin and phosphorylation of ATM targets including KAP1 control Plk1 re-activation. These phosphorylations are rapidly counteracted by the chromatin-bound phosphatase Wip1, allowing cell cycle restart despite persistent ATM activity present at DNA lesions. Combining experimental data and mathematical modeling, we propose a model for how the minimal duration of cell cycle arrest is controlled. Our model shows how cell cycle restart can occur before completion of DNA repair and suggests a mechanism for checkpoint adaptation in human cells.

Compartments: nucleus (size 1) GO:0005634

Species
- Timeract: initial 0; fixed; UniProt Q13315 ATM. Timearact is ATM^act in the ODE model. Timearact (active Timer) is active ATM in the model.
- Timerinact: initial 10; fixed; UniProt Q13315 ATM. Timearinact is ATM^inact in the ODE model. Timearinact (inactive Timer) is inactive ATM in the model.
- CellCact: initial 1; fixed; UniProt P53350 PLK1. CellCact -> CellCycle^act in the ODE model. CellCact represents active Plk1 in the simulation figures.
- CellCina: initial 9; fixed; UniProt P53350 PLK1. CellCina -> CellCycle^inact in the ODE model. CellCina represents inactive Plk1.
- Effectoract: initial 0; fixed; UniProt Q13535 ATR. Effectoract is ATR^act in the ODE model. Effectoract (active Effector) is active ATR in the model.
- Effectorina: initial 10; fixed; UniProt Q13535 ATR. Effectorina is ATR^inact in the ODE model. Effectorina (inactive Effector) is inactive ATR in the model.
- Damage: initial 10; fixed; GO:0042769. DNA damage
- HR: initial 3; fixed; GO:0000724. Homologous recombination
- NHEJ: initial 7; fixed; GO:0006303. non-homologous end joining
- CellCycletot: initial 10; fixed; UniProt P53350 PLK1. CellCtot -> CellCycle^tot in the ODE model. CellCtot represents total Plk1.
- Effectortot: initial 10; fixed; UniProt Q13535 ATR. Effectortot is ATR^tot in the ODE model. Effectortot (total Effector) is total amount of ATR in the model.
- Timertot: initial 10; fixed; UniProt Q13315 ATM. Timeartot is ATM^tot in the ODE model. Timeartot (total Timer) is total ATM in the model.

Rules and equations
- Effectorina = Effectortot - Effectoract
- Damage = HR + NHEJ
- Timerinact = Timertot - Timeract
- CellCina = CellCycletot - CellCact
- d(Timeract)/dt = Kd2t * Damage * Timerinact / (Km1 + Timerinact) - Kti2t * Timeract / (Km1 + Timeract)
- d(CellCact)/dt = (Kcc2a + CellCact) * CellCina / (Km10 + CellCina) - Kt2cc * Timeract * CellCact / (Km10 + CellCact) - Kch2cc * CellCact * Effectoract / (Km10 + CellCact)
- d(Effectoract)/dt = Kd2ch * Damage * Effectorina / (Km10 + Effectorina) - Kcc2ch * CellCact * Effectoract / (Km10 + Effectoract)
- d(HR)/dt = (-HR) * 0.2
- d(NHEJ)/dt = (-NHEJ) * 0.5

Parameters
Kd2t = 2; Kti2t = 10; Kcc2ch = 1; Kt2cc = 10; Kcc2a = 1; Kd2ch = 1; Kch2cc = 1; Km1 = 1; Km10 = 10